Regulon: NagC regulon
Organism: Salmonella typhimurium LT2
Source: RegPrecise 3
Regulator type: Transcription factor
Regulation mode: repressor (activator)
Size: 17 genes in 6 operons
Method: comparative genomics reconstruction; positions are relative to the first gene's start codon
Biological process: N-acetylglucosamine utilization
Effector: N-acetylglucosamine-6-phosphate
Regulator family: ROK
Regulator locus tag: STM0682
Regulog: NagC - Enterobacteriales

Regulated operons:
Operon nagE
  Sites: GATTTTTTGAATCATAAAATAAG at -241 (score 4.8); TTTAATTTGCGAGGCGAATTAAT at -147 (score 5.8)
  nagE (STM0685): PTS system, N-acetylglucosamine-specific IIABC component
Operon nagB-nagA-nagC-nagD
  Sites: ATTAATTCGCCTCGCAAATTAAA at -202 (score 5.8); CTTATTTTATGATTCAAAAAATC at -108 (score 4.8)
  nagB (STM0684): Glucosamine-6-phosphate deaminase (EC 3.5.99.6)
  nagA (STM0683): N-acetylglucosamine-6-phosphate deacetylase (EC 3.5.1.25)
  nagC (STM0682): N-acetylglucosamine-6P-responsive transcriptional repressor NagC, ROK family
  nagD (STM0681): Phosphatase NagD predicted to act in N-acetylglucosamine utilization subsystem
Operon manX-manY-manZ
  Site: TTTTTTTCGATATCTAAAATAAT at -141 (score 5.2)
  manX (STM1830): PTS system, mannose-specific IIAB component
  manY (STM1831): PTS system, mannose-specific IIc component
  manZ (STM1832): PTS system, mannose-specific IID component
Operon chbB-chbC-chbA-chbR-chbF-chbG
  Site: CTTATTTATTATCGCGAATTATT at -232 (score 5.1)
  chbB (STM1312): PTS system, chitobiose-specific IIB component (EC 2.7.1.69)
  chbC (STM1313): PTS system, chitobiose-specific IIC component (EC 2.7.1.69)
  chbA (STM1314): N,N'-diacetylchitobiose-specific PTS system, EIIA component
  chbR (STM1315): Chitobiose-specific regulator ChbR, AraC family
  chbF (STM1316): Chitobiose-specific 6-phospho-beta-glucosidase ChbF (EC 3.2.1.86)
  chbG (STM1317): Cellobiose phosphotransferase system YdjC-like protein
Operon galP
  Site: TATTTTTCAGATAATTAAATAAT at -139 (score 4.7)
  galP (STM3091): D-galactose transporter
Operon glmU-glmS
  Site: CTTTATTTATGGAGTAAAAAAAC at -233 (score 4.8)
  glmU (STM3862): N-acetylglucosamine-1-phosphate uridyltransferase (EC 2.7.7.23) / Glucosamine-1-phosphate N-acetyltransferase (EC 2.3.1.157)
  glmS (STM3861): Glucosamine--fructose-6-phosphate aminotransferase [isomerizing] (EC 2.6.1.16)
